L-isoleucine biosynthesis in Geobacillus thermodenitrificans (strain NG80-2)

Class: Amino-acid biosynthesis

Sub-pathway: L-isoleucine from 2-oxobutanoate
Step 2 of 4: Ketol-acid reductoisomerase (NADP(+)), gene ilvC (GTNG_2588), UniProt A4IRH9, EC 1.1.1.86
  (2R)-2,3-dihydroxy-3-methylbutanoate + NADP(+) = (2S)-2-acetolactate + NADPH + H(+) [RHEA:22068]
  (2R,3R)-2,3-dihydroxy-3-methylpentanoate + NADP(+) = (S)-2-ethyl-2-hydroxy-3-oxobutanoate + NADPH + H(+) [RHEA:13493]
  Cofactors: Mg(2+)
  Function: Involved in the biosynthesis of branched-chain amino acids (BCAA). Catalyzes an alkyl-migration followed by a ketol-acid reduction of (S)-2-acetolactate (S2AL) to yield (R)-2,3-dihydroxy-isovalerate. In the isomerase reaction, S2AL is rearranged via a Mg-dependent methyl migration to produce 3-hydroxy-3-methyl-2-ketobutyrate (HMKB). In the reductase reaction, this 2-ketoacid undergoes a metal-dependent reduction by NADPH to yield (R)-2,3-dihydroxy-isovalerate.
  Evidence for the pathway: by sequence model
